Pathway: GMP biosynthesis
Organism: Edwardsiella ictaluri (strain 93-146)

Class: Purine metabolism

Sub-pathway: GMP from XMP (L-Gln route)
Step 1 of 1: GMP synthase [glutamine-hydrolyzing], gene guaA (NT01EI_3153), UniProt C5BER5, EC 6.3.5.2
  XMP + L-glutamine + ATP + H2O = GMP + L-glutamate + AMP + diphosphate + 2 H(+) [RHEA:11680]
  Evidence for the pathway: by sequence model
